Organism: Homo sapiens
Source: TCDB, family

Members (78):
- B1AQM6, C9J9Y7, CACNA1A, CACNA1C, CACNA1D, CACNA1F, CACNA1G, CACNA1H, CACNA1I, CACNA1S, CATSPER1, CATSPER2, CATSPER3, CATSPER4, CATSPERB, CATSPERD, CATSPERG, CATSPERZ, CNGA1, CNGA3, CNGB1, CNGB3, EFCAB9, HCN1, HCN2, HCN4, KCNA2, KCNA3, KCNA4, KCNA5, KCNA6, KCNB1, KCNB2, KCNC1, KCNC3, KCND1, KCND2, KCND3, KCNF1, KCNG1, KCNG4, KCNH1, KCNH2, KCNH3, KCNH5, KCNK15, KCNK16, KCNK17, KCNK3, KCNK5
- KCNK6, KCNK9, KCNMA1, KCNN1, KCNN2, KCNN3, KCNN4, KCNQ1, KCNQ2, KCNQ3, KCNQ4, KCNS1, KCNS2, KCNS3, KCNT2, KCNV2, NALCN, SCN11A, SCN1A, SCN2A, SCN4A, SCN5A, SCN8A, SCN9A, TPCN1, TPCN2, UNC79, UNC80

Category: Voltage-gated Ion Channel (VIC)